MNXR115713: aryl-aldehyde:oxygen oxidoreductase

Reaction: an aromatic aldehyde (MNXM5058) + O2 (MNXM735438) + H2O (WATER) = H2O2 (MNXM732620) + an aromatic carboxylate (MNXM96125)
Not balanced or not checked.
Compounds:
- an aromatic aldehyde (MNXM5058; chebi:33855), CHO*, charge 0, SMILES [*]C=O
- O2 (MNXM735438; chebi:15379), O2, charge 0, SMILES O=O
- H2O (WATER; mnx:WATER), H2O, charge 0, SMILES [H]O[H]
- H2O2 (MNXM732620; chebi:16240), H2O2, charge 0, SMILES [H]OO[H]
- an aromatic carboxylate (MNXM96125; chebi:91007), CO2*, charge -1, SMILES [*]C(=O)[O-]
EC numbers: 1.2.3.9 (aryl-aldehyde oxidase)

The same reaction in each source database:
- MetaCyc ARYL-ALDEHYDE-OXIDASE-RXN: an aromatic aldehyde + dioxygen + H2O => an aromatic carboxylate + hydrogen peroxide + H+
- Rhea 18569: an aromatic aldehyde + O2 + H2O = an aromatic carboxylate + H2O2 + H(+)
- ModelSEED rxn19190 (aryl-aldehyde:oxygen oxidoreductase; ARYL-ALDEHYDE-OXIDASE-RXN.c; aryl-aldehyde oxidase): H2O + O2 + Aryl-Aldehyde = H2O2 + H+ + Aromatic-Acid
